selenide, water dikinase
Rhea reaction RHEA:18737

Enzyme classification: EC 2.7.9.3, selenide, water dikinase
Equation: hydrogenselenide + ATP + H2O = selenophosphate + AMP + phosphate + 2 H(+)
Left side:
- hydrogenselenide [selanide]: CHEBI:29317; formula HSe, charge -1; SMILES [SeH-]
- ATP [ATP(4−)]: CHEBI:30616; formula C10H12N5O13P3, charge -4; SMILES Nc1ncnc2c1ncn2[C@@H]1O[C@H](COP(=O)([O-])OP(=O)([O-])OP(=O)([O-])[O-])[C@@H](O)[C@H]1O
- H2O [water]: CHEBI:15377; formula H2O, charge 0; SMILES O
Right side:
- selenophosphate: CHEBI:16144; formula O3PSe, charge -3; SMILES [O-]P([O-])([O-])=[Se]
- AMP [adenosine 5'-monophosphate(2−)]: CHEBI:456215; formula C10H12N5O7P, charge -2; SMILES Nc1ncnc2c1ncn2[C@@H]1O[C@H](COP(=O)([O-])[O-])[C@@H](O)[C@H]1O
- phosphate [hydrogenphosphate]: CHEBI:43474; formula HO4P, charge -2; SMILES O=P([O-])([O-])O
- 2 x H(+) [hydron]: CHEBI:15378; formula H, charge 1; SMILES [H+]
Reaction SMILES (left to right): [H][Se-].NC1=NC=NC2=C1N=CN2[C@@H]1O[C@H](COP(=O)([O-])OP(=O)([O-])OP(=O)([O-])[O-])[C@@H](O)[C@H]1O.[H]O[H]>>[O-]P([O-])([O-])=[Se].NC1=NC=NC2=C1N=CN2[C@@H]1O[C@H](COP(=O)([O-])[O-])[C@@H](O)[C@H]1O.O=P([O-])([O-])O.[H+].[H+]
Status: approved, chemically balanced.
Gene Ontology function: GO:0004756 selenide, water dikinase activity
Cross-references: EcoCyc 2.7.9.3-RXN; MetaCyc 2.7.9.3-RXN; Reactome R-HSA-8959510.3; KEGG R03595

Enzymes curated in Swiss-Prot (103 proteins, 99 organisms):
- Escherichia coli (strain K12): selD, Selenide, water dikinase (P16456; experimental; PMID:22081394, PMID:2405383)
- Leishmania major: SPS2, Selenide, water dikinase (Q4Q0M0; experimental; PMID:18812192)
- Mus musculus (Mouse): Sephs2, Selenide, water dikinase 2 (P97364; physiological direction left-to-right; experimental; PMID:17346238, PMID:17194211); Sephs1, Selenide, water dikinase 1 (Q8BH69; by similarity)
- Trypanosoma brucei brucei (strain 927/4 GUTat10.1): SPS2, Selenide, water dikinase (Q38A34; experimental; PMID:18812192)
- Actinobacillus pleuropneumoniae serotype 5b (strain L20): selD, Selenide, water dikinase (A3MZ45; by sequence model)
- Aeromonas hydrophila subsp. hydrophila (strain ATCC 7966 / DSM 30187 / BCRC 13018 / CCUG 14551 / JCM 1027 / KCTC 2358 / NCIMB 9240 / NCTC 8049): selD, Selenide, water dikinase (A0KKE7; by sequence model)
- Aeromonas salmonicida (strain A449): selD, Selenide, water dikinase (A4SMM1; by sequence model)
- Agathobacter rectalis (strain ATCC 33656 / DSM 3377 / JCM 17463 / KCTC 5835 / VPI 0990) (Eubacterium rectale): selD, Selenide, water dikinase (C4ZDB0; by sequence model)
- Aliarcobacter butzleri (strain RM4018) (Arcobacter butzleri): selD, Selenide, water dikinase (A8EUZ4; by sequence model)
- Alkaliphilus oremlandii (strain OhILAs) (Clostridium oremlandii (strain OhILAs)): selD, Selenide, water dikinase (A8MHJ6; by sequence model)
- Aquifex aeolicus (strain VF5): selD, Selenide, water dikinase (O67139; by sequence model)
- Bdellovibrio bacteriovorus (strain ATCC 15356 / DSM 50701 / NCIMB 9529 / HD100): selD, Selenide, water dikinase (Q6MK42; by sequence model)
- Bordetella bronchiseptica (strain ATCC BAA-588 / NCTC 13252 / RB50) (Alcaligenes bronchisepticus): selD, Selenide, water dikinase (Q7WE97; by sequence model)
- Bos taurus (Bovine): SEPHS1, Selenide, water dikinase 1 (Q0VC82; by similarity)
- Burkholderia ambifaria (strain MC40-6): selD, Selenide, water dikinase (B1Z181; by sequence model)
- Burkholderia cenocepacia (strain ATCC BAA-245 / DSM 16553 / LMG 16656 / NCTC 13227 / J2315 / CF5610) (Burkholderia cepacia (strain J2315)): selD, Selenide, water dikinase (B4EJQ7; by sequence model)
- Burkholderia orbicola (strain MC0-3): selD, Selenide, water dikinase (B1K568; by sequence model)
- Burkholderia pseudomallei (strain K96243): selD, Selenide, water dikinase (Q63NL2; by sequence model)
- Caenorhabditis elegans: seld-1, Probable selenide, water dikinase (O62461; by similarity)
- Caldanaerobacter subterraneus subsp. tengcongensis (strain DSM 15242 / JCM 11007 / NBRC 100824 / MB4) (Thermoanaerobacter tengcongensis): selD, Selenide, water dikinase (Q8R8W3; by sequence model)
- Campylobacter jejuni (strain RM1221): selD, Selenide, water dikinase (Q5HSS7; by sequence model)
- Campylobacter jejuni subsp. jejuni serotype O:2 (strain ATCC 700819 / NCTC 11168): selD, Selenide, water dikinase (Q9PMF9; by sequence model)
- Carboxydothermus hydrogenoformans (strain ATCC BAA-161 / DSM 6008 / Z-2901): selD, Selenide, water dikinase (Q3AAF7; by sequence model)
- Citrifermentans bemidjiense (strain ATCC BAA-1014 / DSM 16622 / JCM 12645 / Bem) (Geobacter bemidjiensis): selD, Selenide, water dikinase (B5EBG1; by sequence model)
- Clostridioides difficile (strain 630) (Peptoclostridium difficile): selD, Selenide, water dikinase (Q182I1; by sequence model)
- Clostridium botulinum (strain Alaska E43 / Type E3): selD, Selenide, water dikinase (B2V0F0; by sequence model)
- Clostridium botulinum (strain Eklund 17B / Type B): selD, Selenide, water dikinase (B2TKP6; by sequence model)
- Colwellia psychrerythraea (strain 34H / ATCC BAA-681) (Vibrio psychroerythus): selD, Selenide, water dikinase (Q488J7; by sequence model)
- Cronobacter sakazakii (strain ATCC BAA-894) (Enterobacter sakazakii): selD, Selenide, water dikinase (A7MNU8; by sequence model)
- Danio rerio (Zebrafish) (Brachydanio rerio): sephs3, Selenide, water dikinase 3 (Q66I14; by similarity); sephs1, Selenide, water dikinase 1 (Q7ZW38; by similarity)
- Dechloromonas aromatica (strain RCB): selD, Selenide, water dikinase (Q47H71; by sequence model)
- Desulfitobacterium hafniense (strain DSM 10664 / DCB-2): selD, Selenide, water dikinase (B8FWU2; by sequence model)
- Desulfitobacterium hafniense (strain Y51): selD, Selenide, water dikinase (Q24NA9; by sequence model)
- Dictyostelium discoideum (Social amoeba): selD, Selenide, water dikinase (Q94497; by similarity)
- Drosophila melanogaster (Fruit fly): Sps2, Selenide, water dikinase 2 (Q9VKY8; by similarity)
- Enterobacter sp. (strain 638): selD, Selenide, water dikinase (A4W9I2; by sequence model)
- Escherichia coli O139:H28 (strain E24377A / ETEC): selD, Selenide, water dikinase (A7ZMN3; by sequence model)
- Escherichia coli O157:H7: selD, Selenide, water dikinase (P66794; by sequence model)
- Escherichia coli O6:H1 (strain CFT073 / ATCC 700928 / UPEC): selD, Selenide, water dikinase (P66793; by sequence model)
- Escherichia coli O6:K15:H31 (strain 536 / UPEC): selD, Selenide, water dikinase (Q0TH64; by sequence model)
- Escherichia coli O9:H4 (strain HS): selD, Selenide, water dikinase (A8A0V7; by sequence model)
- Geobacter metallireducens (strain ATCC 53774 / DSM 7210 / GS-15): selD, Selenide, water dikinase (Q39RJ9; by sequence model)
- Geobacter sp. (strain M21): selD, Selenide, water dikinase (C6E5Z5; by sequence model)
- Geobacter sulfurreducens (strain ATCC 51573 / DSM 12127 / PCA): selD, Selenide, water dikinase (Q74FK1; by sequence model)
- Haemophilus ducreyi (strain 35000HP / ATCC 700724): selD, Selenide, water dikinase (Q7VNG0; by sequence model)
- Haemophilus influenzae (strain 86-028NP): selD, Selenide, water dikinase (Q4QNZ0; by sequence model)
- Haemophilus influenzae (strain ATCC 51907 / DSM 11121 / KW20 / Rd): selD, Selenide, water dikinase (P43911; by sequence model)
- Haemophilus influenzae (strain PittGG): selD, Selenide, water dikinase (A5UG02; by sequence model)
- Homo sapiens (Human): SEPHS1, Zincore component SEPHS1 (P49903; by similarity); SEPHS2, Selenide, water dikinase 2 (Q99611; physiological direction left-to-right; curator inference; PMID:15534230)
- Lachnoclostridium phytofermentans (strain ATCC 700394 / DSM 18823 / ISDg) (Clostridium phytofermentans): selD, Selenide, water dikinase (A9KPW1; by sequence model)
- Methanocaldococcus jannaschii (strain ATCC 43067 / DSM 2661 / JAL-1 / JCM 10045 / NBRC 100440) (Methanococcus jannaschii): selD, Selenide, water dikinase (P60819; by sequence model)
- Methanococcus maripaludis (strain DSM 14266 / JCM 13030 / NBRC 101832 / S2 / LL): selD, Selenide, water dikinase (P60820; by sequence model)
- Methanopyrus kandleri (strain AV19 / DSM 6324 / JCM 9639 / NBRC 100938): selD, Selenide, water dikinase (Q8TVM0; by sequence model)
- Methylocella silvestris (strain DSM 15510 / CIP 108128 / LMG 27833 / NCIMB 13906 / BL2): selD, Selenide, water dikinase (B8ES21; by sequence model)
- Myxococcus xanthus (strain DK1622): selD, Selenide, water dikinase (Q1DAT6; by sequence model)
- Nitratidesulfovibrio vulgaris (strain ATCC 29579 / DSM 644 / CCUG 34227 / NCIMB 8303 / VKM B-1760 / Hildenborough) (Desulfovibrio vulgaris): selD, Selenide, water dikinase (Q72CF1; by sequence model)
- Nitratidesulfovibrio vulgaris (strain DP4) (Desulfovibrio vulgaris): selD, Selenide, water dikinase (A1VE87; by sequence model)
- Nitratidesulfovibrio vulgaris (strain DSM 19637 / Miyazaki F) (Desulfovibrio vulgaris): selD, Selenide, water dikinase (B8DNL1; by sequence model)
- Nitrosomonas eutropha (strain DSM 101675 / C91 / Nm57): selD, Selenide, water dikinase (Q0AFI6; by sequence model)
- Paraburkholderia xenovorans (strain LB400): selD, Selenide, water dikinase (Q13R51; by sequence model)
- Pasteurella multocida (strain Pm70): selD, Selenide, water dikinase (Q9CMM8; by sequence model)
- Pelobacter propionicus (strain DSM 2379 / NBRC 103807 / OttBd1): selD, Selenide, water dikinase (A1APP9; by sequence model)
- Peptoclostridium acidaminophilum (Eubacterium acidaminophilum): selD1, Selenide, water dikinase 1 (Q9L473; by sequence model); selD2, Selenide, water dikinase 2 (Q9L4E1; by sequence model)
- Photobacterium profundum (strain SS9): selD, Selenide, water dikinase (Q6LP05; by sequence model)
- Photorhabdus laumondii subsp. laumondii (strain DSM 15139 / CIP 105565 / TT01) (Photorhabdus luminescens subsp. laumondii): selD, Selenide, water dikinase (Q7N406; by sequence model)
- Pongo abelii (Sumatran orangutan) (Pongo pygmaeus abelii): SEPHS1, Selenide, water dikinase 1 (Q5RF87; by similarity)
- Porphyromonas gingivalis (strain ATCC 33277 / DSM 20709 / CIP 103683 / JCM 12257 / NCTC 11834 / 2561): selD, Selenide, water dikinase (B2RLG7; by sequence model)
- Porphyromonas gingivalis (strain ATCC BAA-308 / W83): selD, Selenide, water dikinase (Q7MU19; by sequence model)
- Pseudomonas aeruginosa (strain ATCC 15692 / DSM 22644 / CIP 104116 / JCM 14847 / LMG 12228 / 1C / PRS 101 / PAO1): selD, Selenide, water dikinase (Q9I383; by sequence model)
- Pseudomonas putida (strain ATCC 47054 / DSM 6125 / CFBP 8728 / NCIMB 11950 / KT2440): selD, Selenide, water dikinase (P59392; by sequence model)
- Pseudomonas straminea (Phytopseudomonas straminea): selD, Selenide, water dikinase (Q9AQI4; by sequence model)
- Pseudomonas syringae pv. tomato (strain ATCC BAA-871 / DC3000): selD, Selenide, water dikinase (Q889F7; by sequence model)
- Rhizobium meliloti (strain 1021) (Ensifer meliloti) (Sinorhizobium meliloti): selD, Selenide, water dikinase (Q931D0; by sequence model)
- Salmonella typhi: selD, Selenide, water dikinase (Q8Z6F4; by sequence model)
- Salmonella typhimurium (strain LT2 / SGSC1412 / ATCC 700720): selD, Selenide, water dikinase (Q8ZPV5; by sequence model)
- Shewanella baltica (strain OS155 / ATCC BAA-1091): selD, Selenide, water dikinase (A3DA84; by sequence model)
- Shewanella baltica (strain OS185): selD, Selenide, water dikinase (A6WHQ5; by sequence model)
- Shewanella baltica (strain OS195): selD, Selenide, water dikinase (A9KW79; by sequence model)
- Shewanella baltica (strain OS223): selD, Selenide, water dikinase (B8EBM9; by sequence model)
- Shewanella oneidensis (strain ATCC 700550 / JCM 31522 / CIP 106686 / LMG 19005 / NCIMB 14063 / MR-1): selD, Selenide, water dikinase (Q8EK99; by sequence model)
- Shewanella putrefaciens (strain CN-32 / ATCC BAA-453): selD, Selenide, water dikinase (A4YBB9; by sequence model)
- Shewanella sp. (strain ANA-3): selD, Selenide, water dikinase (A0KRK1; by sequence model)
- Shewanella sp. (strain MR-4): selD, Selenide, water dikinase (Q0HNW1; by sequence model)
- Shewanella sp. (strain MR-7): selD, Selenide, water dikinase (Q0I0C9; by sequence model)
- Shewanella sp. (strain W3-18-1): selD, Selenide, water dikinase (A1RP94; by sequence model)
- Shigella boydii serotype 4 (strain Sb227): selD, Selenide, water dikinase (Q321Q8; by sequence model)
- Shigella dysenteriae serotype 1 (strain Sd197): selD, Selenide, water dikinase (Q32GA8; by sequence model)
- Shigella flexneri: selD, Selenide, water dikinase (P59393; by sequence model)
- Shigella flexneri serotype 5b (strain 8401): selD, Selenide, water dikinase (Q0T4X1; by sequence model)
- Shigella sonnei (strain Ss046): selD, Selenide, water dikinase (Q3Z2B0; by sequence model)
- Sulfurimonas denitrificans (strain ATCC 33889 / DSM 1251) (Thiomicrospira denitrificans (strain ATCC 33889 / DSM 1251)): selD, Selenide, water dikinase (Q30RE1; by sequence model)
- Sulfurovum sp. (strain NBC37-1): selD, Selenide, water dikinase (A6QBB7; by sequence model)
- Sus scrofa (Pig): SEPHS2, Selenide, water dikinase 2 (A1YIZ1; physiological direction left-to-right; by similarity)
- Treponema denticola (strain ATCC 35405 / DSM 14222 / CIP 103919 / JCM 8153 / KCTC 15104): selD, Selenide, water dikinase (Q73JP8; by sequence model)
- Trichlorobacter lovleyi (strain ATCC BAA-1151 / DSM 17278 / SZ) (Geobacter lovleyi): selD, Selenide, water dikinase (B3E7F7; by sequence model)
- Xenopus laevis (African clawed frog): sephs1, Selenide, water dikinase 1 (Q6PF47; by similarity)
- Xenopus tropicalis (Western clawed frog) (Silurana tropicalis): sephs1, Selenide, water dikinase 1 (Q6GL12; by similarity)
- Yersinia pestis: selD, Selenide, water dikinase (Q8ZEK1; by sequence model)
- Yersinia pseudotuberculosis serotype I (strain IP32953): selD, Selenide, water dikinase (Q66AP0; by sequence model)

Literature: PMID:1557403
